SynGO synapse annotation of Arhgap44
GO-CAM causal activity model. Organism: Rattus norvegicus.
Rationale: Fig.1F The authors do not mention the active zone themselves. However, active zone localization is observed by the annotator.. Experimental description: EM: "Brains from male Sprague Dawley rats were dissected and fixed by immersion with PBS containing 4% PFA and 0.5% glutaraldehyde for 24 h at 4°C...."

Annotated activities:
1. activity of Arhgap44 [electron microscopy, immunodetection assay: PMID 23739967]
   occurs in: presynaptic active zone (part of glutamatergic synapse (part of hippocampal formation)) [PMID 23739967]

Gene products: Arhgap44